Caption: Genistein inhibits breast cancer stem cells by targeting developmental pathways. Natural compound genistein suppresses breast cancer growth by targeting Hh pathway via reducing SMO and GLI1 expression, inactivates NF-kB pathway via targeting Akt, and Notch signaling by reducing the expression of Notch 1 expression and Wnt pathway by blocking Wnt expression.
Paper: Tumor microenvironment pathways: Cross regulation in breast cancer metastasis. Rama Rao Malla, et al. Genes Dis. 2022 Mar;9(2):310-324. PMC8843880, F7
Pathway figure: Tumor microenvironment pathways: Cross regulation in breast cancer metastasis
